# hsa-miR-1587

Organism: Homo sapiens
Source: miRTarBase
Content: experimentally tested microRNA to target interactions; genes are those of the organism named

Weak evidence from HITS-CLIP, PMID 19536157 (6):
DAO, ZSCAN25, SPA17, SLC39A11, SLC2A8, HLA-B

Weak evidence from HITS-CLIP, PMID 23313552 (3):
- B4GALT7 (beta-1,4-galactosyltransferase 7)
- COX6B1 (cytochrome c oxidase subunit 6B1)
- WARS1 (tryptophanyl-tRNA synthetase 1)

Weak evidence from HITS-CLIP, PMID 23824327 (14):
- RAD54L2 (RAD54 like 2)
- POU2F3 (POU class 2 homeobox 3)
- LAX1 (lymphocyte transmembrane adaptor 1)
- DRAXIN (dorsal inhibitory axon guidance protein)
- ELK1 (ETS transcription factor ELK1)
- CHST3 (carbohydrate sulfotransferase 3)
- PPM1N (protein phosphatase, Mg2+/Mn2+ dependent 1N (putative))
- GDE1 (glycerophosphodiester phosphodiesterase 1)
- TIAL1 (TIA1 cytotoxic granule associated RNA binding protein like 1)
- IPCEF1 (interaction protein for cytohesin exchange factors 1)
- NPTX1 (neuronal pentraxin 1)
- MED28 (mediator complex subunit 28)
- ZMAT1 (zinc finger matrin-type 1)
- SLC6A8 (solute carrier family 6 member 8)

Weak evidence from PAR-CLIP, PMID 20371350 (4):
DMRT2, RNF4, TAF8, TUBB2A

Weak evidence from PAR-CLIP, PMID 21572407 (1):
- PNRC2 (proline rich nuclear receptor coactivator 2)

Weak evidence from PAR-CLIP, PMID 22012620 (1):
- FADS6 (fatty acid desaturase 6)

Weak evidence from PAR-CLIP, PMID 22100165 (1):
TIMM8B

Weak evidence from PAR-CLIP, PMID 23446348 (3):
- SPTBN2 (spectrin beta, non-erythrocytic 2)
- H1-4 (H1.4 linker histone, cluster member)
- GPX1 (glutathione peroxidase 1)

Weak evidence from PAR-CLIP, PMID 23592263 (7):
TMEM91, POM121C, SLC35H1, PHF19, CCNF, PLXND1, KBTBD12

Weak evidence from PAR-CLIP, PMID 26701625 (12):
ADGRL1, BARX2, FBXW8, SLC7A1, CLDN4, MAP1S, PKM, INAFM1, AKT1S1, FGF19, TRIM28, COL1A1

Weak evidence from PAR-CLIP, PMID 27292025 (5):
- ABCG8 (ATP binding cassette subfamily G member 8)
- ORC6 (origin recognition complex subunit 6)
- SKI (SKI proto-oncogene)
- SLC12A7 (solute carrier family 12 member 7)
- UBALD2 (UBA like domain containing 2)
